resiquimod
Gallus gallus, Comparative Toxicogenomics Database, MeSH C402365

Resiquimod results in increased expression of mRNA:
- IL1B, IL6, NOS2, TLR15, TLR7 (PMID 23405061)

Resiquimod results in decreased expression of mRNA:
- TLR2, TLR21, TLR2A, TLR3, TLR7 (PMID 23405061)

Interactions in context:
- 2-(4-morpholinyl)-8-phenyl-4H-1-benzopyran-4-one inhibits the reaction [resiquimod results in increased expression of TLR7 mRNA] (PMID 23405061)
- 2-Aminopurine inhibits the reaction [resiquimod results in increased expression of TLR7 mRNA] (PMID 23405061)
- alpha-cyano-(3,4-dihydroxy)-N-benzylcinnamide inhibits the reaction [resiquimod results in increased expression of TLR7 mRNA] (PMID 23405061)
- celastrol inhibits the reaction [resiquimod results in increased expression of TLR7 mRNA] (PMID 23405061)
- [resiquimod co-treated with Chloroquine] results in increased expression of TLR7 mRNA (PMID 23405061)
- [resiquimod co-treated with N-(2-(4-bromocinnamylamino)ethyl)-5-isoquinolinesulfonamide] results in increased expression of TLR7 mRNA (PMID 23405061)
- [resiquimod co-treated with SB 203580] results in increased expression of TLR7 mRNA (PMID 23405061)
- [resiquimod co-treated with U 0126] results in increased expression of TLR7 mRNA (PMID 23405061)
- SB 216763 inhibits the reaction [resiquimod results in increased expression of TLR7 mRNA] (PMID 23405061)
- Wortmannin inhibits the reaction [resiquimod results in increased expression of TLR7 mRNA] (PMID 23405061)
